# Ptgfr
Organism: Mus musculus
Protein name: Prostaglandin F2-alpha receptor

Receptors in cell-cell communication lists:
1. Flt1 (Vascular endothelial growth factor receptor 1): listed by Cain 2020, Ding 2016, Yuzwa 2016
2. Nrp1 (Neuropilin-1): listed by Cain 2020, Ding 2016, Yuzwa 2016
3. Nrp2 (Neuropilin-2): listed by Cain 2020, Yuzwa 2016